hnu + octadecanoate + H(+) = heptadecane + CO2
Rhea reaction RHEA:77243

Left side:
- hnu [photon]: CHEBI:30212
- octadecanoate: CHEBI:25629; formula C18H35O2, charge -1; SMILES CCCCCCCCCCCCCCCCCC(=O)[O-]
- H(+) [hydron]: CHEBI:15378; formula H, charge 1; SMILES [H+]
Right side:
- heptadecane: CHEBI:16148; formula C17H36, charge 0; SMILES CCCCCCCCCCCCCCCCC
- CO2 [carbon dioxide]: CHEBI:16526; formula CO2, charge 0; SMILES O=C=O
Reaction SMILES (left to right): CCCCCCCCCCCCCCCCCC(=O)[O-].[H+]>>CCCCCCCCCCCCCCCCC.O=C=O
Status: approved, chemically balanced.
Cross-references: MetaCyc RXN-19210
Specific form of: a long-chain fatty acid + hnu + H(+) = a long-chain alkane + CO2 (RHEA:18969)

Enzymes curated in Swiss-Prot (1 proteins, 1 organisms):
- Chlorella variabilis (Green alga): FAP, Fatty acid photodecarboxylase, chloroplastic (A0A248QE08; physiological direction left-to-right; experimental; PMID:28860382, PMID:37000872)

Literature: PMID:37000872, PMID:28860382
